Candidate Homo sapiens genes, from OCR of the figure and alias matching: GYPE, EEF1A2, GPI, GNPDA1, PON1, AKT1S1

Caption: The portion of the figure in the green box represents the direct pathway (promotes movement) and the section in the blue box represents the indirect pathway (inhibits movement). In Huntington disease, it is the indirect pathway that degenerates first, leading to lack of inhibition and involuntary movements (chorea). The cerebellum is integrated into striatal circuity through the indirect pathway. Thus the cerebellum could compensate for a faulty indirect pathway, restoring balance and preventing the development of involuntary movements. Red arrows indicate where the cerebellum is integrated into the indirect pathway. GPe = globus pallidus externa; GPi = globus pallidus interna; STN = subthalamic nucleus. Figure adapted from .
Paper: Abnormal development of cerebellar-striatal circuitry in Huntington disease. Alexander V. Tereshchenko, et al. Neurology. 2020 May 5;94(18):e1908-e1915. PMC7274924, F1
Pathway figure: Abnormal development of cerebellar-striatal circuitry in Huntington disease
